RAE1
Type: protein
Organism: Homo sapiens
Identifier: P78406
Protein name: mRNA export factor RAE1

Curated causal relations that act on it:
1. Interferon-type-I (protein family: IFNA1, IFNA2, IFNA10, IFNA7, IFNA21, IFNA5, IFNA14, IFNA17, IFNB1, IFNW1, IFNA6, IFNA4, IFNA16, IFNA8, IFNK) increases the expression of RAE1 by transcriptional regulation (indirect).
  Evidence (PMID 16036565; Homo sapiens): Nup98/Nup96 (41) and Rae1 (17)are up regulated by interferons, which revert the mRNAexport block induced by VSV M protein
2. 6 (ORF6 protein, Severe acute respiratory syndrome-related coronavirus) down-regulates the activity of RAE1 by binding.
  Evidence (PMID 32353859; Homo sapiens): Orf6 of SARS-CoV antagonizes host interferon signaling by perturbing nuclear transport, and the NUP98-RAE1 interaction with Orf6 may perform the same function for SARS-CoV-2.